Possible Homo sapiens genes, matched automatically to the figure's text: BRAF, ARAF, BAD

Caption: BRAF signaling pathway including abnormal signaling from BRAFV600E mutated proteins. The scheme also shows inhibitors and their targets—drugs approved in melanoma treatment are bolded, we also show other potential inhibitors (drugs in development or registered in other indications). RTK–receptor tyrosine kinase; RTKs–receptor tyrosine kinases; BRAF–proto-oncogene B-Raf; BRAFi–BRAF inhibitors; ARAF–serine/threonine-protein kinase A-Raf; CRAF–RAF proto-oncogene serine/threonine-protein kinase, also known as proto-oncogene c-RAF; PI3K–phosphoinositide 3-kinases; P–phosphoprotein; MEK–mitogen-activated protein kinase kinase; ERK–extracellular-signal-regulated kinase; COT–mitogen-activated protein kinase kinase kinase 8 or serine/threonine-protein kinase cot-1; MCL-1–induced myeloid leukemia cell differentiation protein Mcl-1; AKT–protein kinase B, also known as Akt; Rb–the retinoblastoma protein; Bad–BCL2 associated agonist of cell death; c-Myc–Myc proto-oncogene protein; c-Jun–Jun-related antigen, isoform C; Ets–ETS transcription factor family; c-Fos–proto-oncogene c-Fos.
Paper: Targeted Therapy in Melanoma and Mechanisms of Resistance. Anna M. Czarnecka, et al. Int J Mol Sci. 2020 Jul;21(13):4576. PMC7369697, F1
Pathway figure: BRAF signaling pathway including abnormal signaling from BRAFV600E mutated proteins
